Reaction: Ultra-long-chain di-unsaturated (3R)-3-hydroxyacyl-[acyl-carrier protein] (MNXM1562570) = Ultra-long-chain di-unsaturated trans-2-enoyl-[acyl-carrier protein] (MNXM1562571) + H2O (WATER)
Mass and charge balanced.
Compounds:
- Ultra-long-chain di-unsaturated (3R)-3-hydroxyacyl-[acyl-carrier protein] (MNXM1562570; keggC:C22871), C5H8O2S*2, charge 0, SMILES [*]CC[C@@H](O)CC(=O)S[*]
- Ultra-long-chain di-unsaturated trans-2-enoyl-[acyl-carrier protein] (MNXM1562571; keggC:C22872), C5H6OS*2, charge 0, SMILES [*]CC/C=C/C(=O)S[*]
- H2O (WATER; mnx:WATER), H2O, charge 0, SMILES [H]O[H]

The same reaction in each source database:
- KEGG: Ultra-long-chain di-unsaturated (3R)-3-hydroxyacyl-[acyl-carrier protein] <=> Ultra-long-chain di-unsaturated trans-2-enoyl-[acyl-carrier protein] + H2O

Names: ultra-long-chain-di-unsaturated-(3R)-3-hydroxyacyl-[acyl-carrier protein] hydro-lyase (ultra-long-chain di-unsaturated trans-2-enoyl-[acyl-carrier protein]-forming)
EC numbers: 4.2.1.-
Source identifiers: KEGG R13272
MetaNetX MNXR199270
